iECO26_1355: Glycine and Serine Metabolism
Organism: Escherichia coli O26:H11 str. 11368
14 reactions and 14 genes.

- NADP+ + D-Serine ⇌ 2-Aminomalonate semialdehyde + H+ + NADPH in the cytosol. D-serine dehydrogenase, encoded by ydfG.
- NADP+ + L-Serine ⇌ 2-Aminomalonate semialdehyde + H+ + NADPH in the cytosol. L-serine dehydrogenase (EC 1.1.1.276), encoded by ydfG.
- ATP + (R)-Glycerate → D-Glycerate 2-phosphate + ADP + H+ in the cytosol. Glycerate kinase (EC 2.7.1.31, 2.7.1.165), encoded by garK.
- N-Methyltryptophan + H2O + O2 → Formaldehyde + Hydrogen peroxide + L-Tryptophan in the cytosol. N-methyltryptophan oxidase (EC 1.5.3.2), encoded by solA.
- 3-Phospho-D-glycerate + NAD+ → 3-Phosphohydroxypyruvate + H+ + NADH in the cytosol. Phosphoglycerate dehydrogenase (EC 1.1.1.95), encoded by serA.
- 3-Phosphohydroxypyruvate + L-Glutamate → 2-Oxoglutarate + O-Phospho-L-serine in the cytosol. Phosphoserine transaminase (EC 2.6.1.52), encoded by serC.
- H2O + O-Phospho-L-serine → Phosphate + L-Serine in the cytosol. Phosphoserine phosphatase (L-serine) (EC 3.1.3.3), encoded by serB.
- L-Serine + 5,6,7,8-Tetrahydrofolate ⇌ Glycine + H2O + 5,10-Methylenetetrahydrofolate in the cytosol. Glycine hydroxymethyltransferase, reversible (EC 2.1.2.1), encoded by glyA.
- Acetyl-CoA + Glycine ⇌ L-2-Amino-3-oxobutanoate + CoA in the cytosol. Glycine C-acetyltransferase (EC 2.3.1.29, 2.3.1.37), encoded by kbl.
- L-Serine → Ammonium + Pyruvate in the cytosol. L-serine deaminase (EC 4.3.1.15, 4.3.1.19, 4.3.1.17), encoded by sdaB or sdaA or sdaA or tnaA.
- H2O + O2 + Sarcosine → Formaldehyde + Glycine + Hydrogen peroxide in the cytosol. Sarcosine oxidase (EC 1.5.3.1), encoded by solA.
- D-Serine → Ammonium + Pyruvate in the cytosol. D-serine deaminase (EC 4.3.1.18), encoded by dsdA.
- NAD+ + L-Threonine → L-2-Amino-3-oxobutanoate + H+ + NADH in the cytosol. L-threonine dehydrogenase (EC 1.1.1.103), encoded by tdh.
- H2O + O-Phospho-L-serine → Phosphate + L-Serine in the periplasm. Phospho-L-serine phosphatase (periplasmic) (EC 3.1.3.3), encoded by aphA.

Genes: ydfG, glyA, kbl, garK, solA, serA, dsdA, sdaB, sdaA, tnaA, tdh, serC, serB, aphA